acyl-CoA hydrolase
EC 3.1.2.20
Class: Hydrolases > Acting on ester bonds > Thioester hydrolases
Systematic name: acyl-CoA hydrolase
Also called: acyl coenzyme A thioesterase; acyl-CoA thioesterase; acyl coenzyme A hydrolase; thioesterase B; thioesterase II; acyl-CoA thioesterase

Reaction
  acyl-CoA + H2O = CoA + a carboxylate

Reactions in KEGG
  Acyl-CoA + H2O <=> CoA + Carboxylate (R00383)
  Palmitoyl-CoA + H2O <=> CoA + Hexadecanoic acid (R01274)

Substrates
  acyl-CoA; H2O

Products
  CoA; carboxylate

Comment
  Broad specificity for medium- to long-chain acyl-CoA. Insensitive to NAD+ (cf. EC 3.1.2.19 ADP-dependent medium-chain-acyl-CoA hydrolase)

Orthologs
  acyl-CoA thioesterase II (tesB, K10805): E. coli tesB

History
  EC 3.1.2.20 created 1992

References
  Alexson SE et al. NADH-sensitive propionyl-CoA hydrolase in brown-adipose-tissue mitochondria of the rat. Biochim Biophys Acta 1005:13-9 (1989) PMID:2570608
